CPD-7265 (cpd24763) in ModelSEED biochemistry

formula C19H31N3O12R3, charge 1; SMILES *[NH2+][C@H](C(*)=O)C(*)O[C@@H]1O[C@H](CO)[C@H](O[C@@H]2O[C@@H](CO)[C@H](O)[C@H](O)[C@H]2NC(C)=O)[C@@H](O)[C@H]1NC(C)=O

Synonyms: an N-acetyl-beta-D-glucosaminyl-(1->4)-N-acetyl-beta-D-glucosaminyl-[protein]

MetaCyc CPD-7265

Formed in:
- H2O + CPD-7263 <=> Mannobiose + CPD-7265 (rxn17931, EC 3.2.1.152)
- H2O + CPD-7263 <=> alpha1,6-D mannobiose + CPD-7265 (rxn41516, EC 3.2.1.152)